7-cyano-7-deazaguanine biosynthesis in Nitratiruptor sp. (strain SB155-2)

Class: Purine metabolism

Member: 7-cyano-7-deazaguanine synthase, gene queC (NIS_0789), UniProt A6Q342, EC 6.3.4.20
  7-carboxy-7-carbaguanine + NH4(+) + 2 ATP => 7-cyano-7-carbaguanine + 2 AMP + 2 diphosphate + 2 H(+) [RHEA:27982]
  7-carboxy-7-carbaguanine + ATP + H(+) => 7-carboxyadenylyl-7-carbaguanine + diphosphate [RHEA:85175]
  7-carboxyadenylyl-7-carbaguanine + NH4(+) => 7-amido-7-carbaguanine + AMP + 2 H(+) [RHEA:85179]
  7-amido-7-carbaguanine + ATP => 7-iminomethyladenylyl-7-carbaguanine + diphosphate [RHEA:85183]
  7-iminomethyladenylyl-7-carbaguanine => 7-cyano-7-carbaguanine + AMP + H(+) [RHEA:85187]
  Cofactors: Zn(2+)
  Evidence for the pathway: by sequence model
